MNXR158988: Metabolism (Formation/Degradation) of IleGlnGlu

Reaction: L-glutamine (MNXM37) + L-isoleucine (MNXM728337) + L-glutamate (MNXM741173) = Isolecyl-Glutaminyl-Glutamate (MNXM744757) + 2 H2O (WATER)
Mass and charge balanced.

The same reaction in each source database:
- BiGG ILEGLNGLUr (Metabolism (Formation/Degradation) of IleGlnGlu): L-Glutamine + L-Glutamate + L-Isoleucine = 2 H2O H2O + Isolecyl-Glutaminyl-Glutamate
- VMH ILEGLNGLUr: 2 Water + Isolecyl-Glutaminyl-Glutamate => L-glutamate + L-glutamine + L-isoleucine
